Protein: Adcy8 (adenylate cyclase 8)
Species: Mus musculus
Database: PhosphoSitePlus regulatory sites
Protein type: Adenylyl cyclase; EC 4.6.1.1; Lyase; Membrane protein, integral; Membrane protein, multi-pass; Nucleotide Metabolism - purine; Transporter; Transporter, aquaporin family
UniProt: P97490

Modified sites with a known effect (1):
- S113 phosphorylation: VFPERSGsGSASGSG | function: activity, inhibited | PMID 22976297
